Drug group: Londamocitinib
KEGG drug group DG03332

## Class
  Anti-inflammatory
  DG01985  Disease modifying anti-rheumatic drug (DMARD)
  DG02020  JAK inhibitor

## Members
  D13040  Londamocitinib (USAN/INN)
  D13041  Londamocitinib xinafoate (USAN)
